Reaction: ATP (MNXM3) = AMP (MNXM728294) + 2 phosphate (MNXM9)
Not balanced or not checked.

The same reaction in each source database:
- ModelSEED: ATP = 2 Phosphate + AMP

Names: APYRASE-RXN; reac_185

Source identifiers: ModelSEED rxn30614
MetaNetX MNXR179303
